# E2F4 (E2F transcription factor 4)

Organism: Homo sapiens
Source: HTRIdb
Content: experimentally verified transcription factor binding to human genes, grouped by technique and paper

Chromatin Immunoprecipitation coupled with microarray, PMID 17531812 (2586):
CERCAM, KHDRBS3, LINC01597, MARCKSL1, MROH8, OR9K2, TACR2, MTF2, MYF6, NDNF, RTKN2, G0S2, METTL13, THAP10, MTHFSD, CENPW, TAOK3, HNRNPH2, SPTBN2, MUC17, GGT2P, MAPKAPK5-AS1, NUDCD1, INF2, CDKN3,
PPP1R7, ABCF2, ADH5, TBC1D31, ARFGEF2, LRG1, CDT1, TJP1, ZP4, DNAJC18, ZNF32, TRIP13, KTI12, CLN8, DAZ4, HSCB, NCKAP5, OR52E4, GRK7, ZMYM4, PTBP2, GLIDR, SSH2, WDR54, CAMSAP2,
AP4M1, CCSER2, OR2Z1, DDX21, ACTR10, CNPY4, AEBP1, CELF1, DNAJB7, UBE2D3, NEIL3, BANF2, LARS2, PRUNE2, ING1, RGS7, MIR1915HG, SLC5A10, IPO11, LARP6, HIKESHI, HSPB6, RAB2A, ODF2L, MIOS,
PRKAA2, TEX15, BMAL2, TRIM51, LRRC57, OR4C13, MRPL18, TAF1, ACTN2, MED30, ANKRD18DP, KAZALD1, CHORDC1, CFAP36, LIN9, RYR2, BTF3L4, TAB3, AGR2, PPFIBP1, PARD3B, DLG2, MALT1, GJB6, ASAH1,
TAS2R38, PEX19, TIGD5, PLEKHM1, KLC2, SUPT4H1, CEACAM20, LRRC40, WDR81, SPAG9, ZNF112, ARHGAP42, COX17, SLC35F6, PANK2, PLA2G15, CTNND2, ATF4, DCUN1D1, ERICH6, BUB1, SERPINF2, SOWAHA, NGLY1, UBE2W,
ZNG1C, ARMC12, SATB1, TMCC3, NDUFC1, RSRC2, TBC1D32, THAP8, MIXL1, ACVR1, RPUSD2, ATOX1, CIART, GPR55, GBA2, CSTF3, DIXDC1, SERPINE2, ZNF567, WDR35, CD244, TNFSF13, ZNF419, CSTF2, PPP3R2,
KLF3-AS1, ADGRL1, AP2S1, DMRTC2, KDELR3, PRSS50, ASB17, EID3, CTPS2, TRAF3IP3, LOC441179, SPC25, MRPL27, FOXD1, DHX35, ERAP1, WDR72, DPAGT1, FAM181B, HSF1, GPR75, SYNGR4, EIF2B1, PHF20L1, NLRP6,
LMNB2, IGFBP1, PRSS58, LGALS3, PEX3, COL4A5, CCDC77, TMEM258, MTCL2, DYNC1I2, C1GALT1, DOP1A, ARHGEF39, PCSK7, CCDC33, MDH1, BNIP5, AP4B1, CCDC43, SFR1, ADAM33, RBL2, GPHRB, MAGEF1, BCAS3,
OPN3, CLEC18A, AP1G2, SGPL1, RPP30, HS6ST2, NOL4L, SKA3, RP9, ACAT2, HNRNPA1, NUDT21, FOXRED1, KIF23, RPL10, UNC93B1, ZCCHC3, IFIH1, ELMOD2, RP1, ZNF318, FAAP24, COA6, SMC2, KCNA3,
FTH1, EPS15, RCN1, MBTPS2, KAAG1, LGR4, DHX8, INSIG1, MPP7, IP6K2, TBC1D7, C5orf34, EPHA4, KICS2, TP53TG1, SKAP2, CLCN6, CENPBD2P, CHCHD6, PSMD8, UCN3, BHLHE41, DTD2, TOGARAM1, ZNF215,
VPS53, DUSP13B, EWSAT1, P4HA2, ELOVL7, LCORL, MED16, CCDC196, ADAM9, PARS2, SLC28A3, OR6K2, TAOK2, RPS16, NUP42, ADAMTS10, CBX1, LINC00314, HOXD8, ITGA4, CTC1, LIAT1, RNF34, DAP3, PSME4,
ZFP2, MAP2K6, ZSCAN25, LUZP2, IFT74, NBPF11, ESR1, SLC35C1, PROKR1, ZNF71, KRT222, ABHD2, SCYL3, SRGAP3, RSKR, OR7A17, FAM185A, TXNRD1, SNX19, ARPC2, ULBP2, ENTPD7, FKBP3, EIF4EBP3, STIM1,
UCN2, STX12, ZNF124, CADM1, NEIL2, PANK1, MRM1, RLBP1, RFX1, KCND3, RIMS1, CDC20, NFE2L1, ANXA6, XRCC4, SLITRK2, MPLKIP, DNAH5, DBNDD1, AIFM1, PARP2, RUNDC3B, INTS14, DNAJB4, STAP1,
ZNF518B, RNF185, MNS1, UBP1, CNOT2, METTL14, LINC00324, HEATR1, CRTC3, TGFBR2, WDR77, FMO3, CNTN6, NRIP2, VPS26A, LACC1, HSPBAP1, TTC22, LINC00265, OTOP1, H4C14, STXBP4, CHEK1, LIX1, PALS2,
FLAD1, CCDC63, SMARCC1, FIRRM, ZNF28, SLC25A51, AP2B1, LRR1, DCANP1, NUP205, OR13C8, ZNF695, RIN2, BRIX1, KRTAP9-2, UTP15, FAM227B, TIMCC, NRP2, CCNB2, ZDHHC14, PPP4R2, GJC3, GAGE2C, TOM1L1,
TMEM35A, PMAIP1, SLC10A6, BHMT2, RFX3, ABCE1, HIVEP3, WARS2, HNRNPA3, SH3PXD2B, FANK1, B3GAT1, SUGP1, KMT2E, SLC38A10, MOV10L1, SHC3, CMSS1, PSMA1, TAB2, DSCR4, CAND1, LINC00999, LVRN, ANAPC1P2,
YEATS4, B4GAT1, PANX2, SNRPD2, LRRC37A6P, EVX1, PSMD13, DOCK9, TNFSF18, ZNF570, NDRG4, MTLN, KLRB1, DLEU2, ATP2A1, IL6, CBX3, CLEC12B, PDK1, PDZK1, 348035, SPRY4, PLPPR4, C6orf136, G6PC2,
CENPI, TP53INP2, FNIP1, BRCA2, ABCC5, EXTL3, LMO3, RNF121, ADCYAP1R1, FBXL20, SLC6A16, HERC2P3, SLC33A1, SOCS4, PTTG1, FAM124A, CLUL1, RFC3, EEF1AKMT2, CCDC170, CYP26B1, ID3, SAA2, PAK4, OR13C9,
TRNP1, GRAP2, GPR39, PRKAG1, FZD7, TAX1BP1, TIMM10B, FAM81B, UBALD2, MCTP1, F2RL2, SMURF2, 388022, FOXC2, RAB21, LMO2, OTX2, CRISP1, PBDC1, SPRED2, SRSF11, PALB2, GDAP1L1, LOC284912, ZNF701,
CD207, OSBPL6, CCT5, NANP, RIMOC1, ZCCHC2, RGS3, TAF11, C6, ANKRD40, FMNL2, CHMP7, DNAJC3, UBE2G1, TMBIM1, METTL26, GAP43, 441233, TMSB10, KRTAP4-5, CCDC12, RNF5, YIPF5, MIS18BP1, SLC27A3,
ZIK1, TAF1D, PSMB3, MIR22HG, VPS37A, ZNF875, HROB, LINC00470, ASCL3, VPS35, GRM4, FADS6, PLCXD2, ITGA7, ACTRT3, FHIP2A, CACNG7, CACNB2, HSD11B1, OSBPL9, AKAP10, BARX1, KLHL9, MSRB3, FAXC,
LYVE1, CCDC171, NRDC, KAZN, EIF3F, FUBP1, TK1, PCDH10, L1TD1, SPIRE2, FBP1, CFAP20, ZNF132, FCRL1, PSMG2, MRPS11, LOC440742, CTDSPL2, ICE2, TEKT4, CYP2A7, GORASP2, DKK3, UBE3D, ZNF615,
ACTMAP, OGG1, MYOZ2, KCTD7, TICRR, ZNF782, S100A6, LMF1, DDIAS, PARPBP, PHYKPL, RPS21, DIAPH3, PTPN11, SRSF6, TEAD4, EFCAB11, SMG1, MSH3, NAA15, ZFTRAF1, OPA1, LINC02868, LAMB2, NR2E1,
CORO6, NOM1, RAI2, SUCNR1, IRGQ, SIGLEC5, CWF19L1, PPA2, GPHA2, ZNF521, NECTIN1, PRKAG2, ANKRD30BP2, OR51G2, GPR141, COPRS, LINC00649, MGME1, CELSR1, ODF2, FHOD1, NSUN6, TSR1, KIR3DL1, TMTC1,
TRIM11, ZNF600, RPL34, TMED1, SGO2, PAXBP1, ENC1, SLC4A5, RPS13, GOLM2, PRB2, KCTD9, TPI1, KIAA1328, GALNT1, SEPTIN5, ANXA2R-AS1, NPTX1, RASSF5, C18orf54, MTUS1, BCL2L12, KIR2DL1, TIGD4, BICD2,
ZNF513, STMN3, BEX1, HPS6, DDX20, CD274, ZNF321P, PEX10, AMD1, LRTOMT, DRD5, ARHGAP26, OSTC, FAF1, EIF5A2, KRT20, SUMO1, ESRP2, MXD3, PON2, GPX5, RNF2, LRRC41, DDX59, GPN1,
TMEM167A, MSL3, TCIM, NDC80, ULBP1, GSDME, SPANXA1, MCM8, GSDMA, MAP4K5, C20orf96, AP1G1, RPL30, HECTD3, UBR5, CUX1, DAZ2, KRTAP1-1, VWC2, IGBP1, RGS4, PRKN, HASPIN, ZNF628, CDCA7,
ADAMTS19, DERL1, C1orf105, KIF22, FAM81A, CYP1A1, CDCA8, PLS3, CTNNB1, CLDN14, TXNL1, CLK4, NAP1L4, NAT9, NDUFV3, TSPY1, ZNG1A, SH3GLB2, GNG4, MYOD1, USP26, MAB21L1, CYP46A1, TRAPPC6A, DNTTIP1,
HSD17B11, ECT2, HAPLN1, CNTNAP4, MSX2, NBPF4, MYF5, RIBC1, TBX2, CEP126, RAB18, OTULINL, TPX2, HMX2, LINC00574, EARS2, VEPH1, DAW1, EDC3, NUP98, MEA1, PGBD4, CEP89, ID4, SF3A3,
AHCTF1, E2F3, RNF25, SSRP1, SBK1, ZBED2, GEMIN2, TRIM16, P2RY14, ZNF101, SLC27A4, ZNF813, SLC35E2A, UBQLN1, GPR19, MYH14, TCP1, OR1L8, IGSF3, FGF13, CKAP4, CDIN1, PPP1R8, ANKRD55, EXOSC8,
HMGB2, OR6C4, CNRIP1, SUN3, ARHGEF10, GPER1, TBC1D14, XPO6, UCHL5, LYPLAL1, DGCR6, NTAQ1, RFX7, ODAD2, CTNNA2, ATAT1, NKX6-2, HLA-F-AS1, SOX2, YIPF1, SNAPC3, WEE1, TEDC1, USP19, TRIM7,
PMS2P5, KCNQ5, KIR2DL3, GPATCH4, MIEF1, RPL23AP82, SCLT1, CCN6, PLCB4, ALAS1, MAPK4, GOLGA2P10, ROBO1, ROBO2, DPH1, OR11H12, ZNF451, TPGS2, SP4, HINT3, FERMT3, PRKAA1, SAE1, DHX30, ZNF684,
SPATA31E1, GNGT1, RNF186, NEU1, FOXN3, KNL1, SPDL1, ANKFY1, KIAA0825, NME8, CDO1, PEX2, RTN4, SLC10A7, MYBL2, AP3D1, MTA2, DOLPP1, RNPC3, POLE2, NUDT8, UBR1, MAP4, CDRT15, PTRHD1,
KIAA0513, C3orf36, CD36, PGM1, NDUFC2, PAQR5, ADGRB3, METTL18, PEX5, UIMC1, BCAT1, RFPL1, ICA1L, CHIAP2, FBXO8, LINC02076, MYT1, COPZ1, 441956, FGL2, PAX3, CFAP300, FBXW2, ANAPC15, XPO1,
SPRED1, RFC4, ECM1, CDRT15P3, DDX42, GTF2H2, RMND5A, EIF4E3, SPAM1, INSM1, WRAP53, KAT7, IER5, 400968, GK5, HIPK1, RPL41, NHSL3, CHCHD3, COMMD10, ADAM28, CA3, SNX11, CLIP4, FYCO1,
ABITRAM, HOXD1, USP1, KIF14, FHL1, MAP3K14, TFCP2, WFDC8, ESCO2, TTC1, MACF1, LYPD1, MTPAP, SSTR2, TET1, MIS12, TMEM68, PCNT, PANK3, PTX4, TMEM135, NOTCH2, KLF3, TPK1, CCDC167,
ZNF662, ZNF560, SORCS1, CAMTA1, CDH3, GNG2, ZAP70, TLR6, SMARCAL1, ENTREP3, ARL6IP6, B3GALNT2, EIF4A2, PGAP2, P2RY11, LGALS14, RBSN, OR1C1, TULP3, AKR1A1, CDH11, OTUB2, INPPL1, IKZF1, GPD2,
DSCC1, OR4F6, TCOF1, KIAA1143, MIR4435-2HG, PODNL1, PCDH18, OFCC1, TENM3-AS1, GBP3, LSM8, PLA2G3, ADAMTS5, SLC25A16, XRCC1, IGHMBP2, MAGEB6, C11orf52, MFN2, EDN3, USP14, MTMR12, INTS4, LPCAT1, TDP1,
GGTLC2, OXCT1, RBFOX2, PTCD3, PSMB9, SPINK1, DKK2, ABCB6, TKTL2, SLCO6A1, STX16, FAM90A1, FTH1P16, SPMIP9, STAT4, LAMA2, TCF19, RPS2, POMT1, ABCC3, SEC22C, RFC5, XRCC2, STMN1, SHISA6,
CDCA5, GOLGA6L5P, CTAGE15, RNF220, UCHL1, GDF11, DMAP1, PCDHB4, ST7, EDN1, AFDN, PDCD10, EIF3FP2, NADK2, KIF20B, KCNJ16, OR10V1, SPG11, SCP2, TRIM6-TRIM34, SNAP91, POC5-DT, CCDC38, SENP7, CCDC82,
PAN2, TMEM51-AS1, GGCT, NPSR1, WDR74, ZNF569, MRTFB, PBXIP1, LINC00304, XPO7, AURKA, UAP1, EXOSC6, WDR4, ALKBH6, ST6GALNAC5, SLC17A1, C21orf58, BCAR1, TP53TG3, OR10A6, COPS8, GAS2L3, IP6K1, XRCC6,
PELI1, REDIC1, GINS4, MGST2, CD19, SCGB1C1, WASH3P, U2AF1, CCDC25, USP51, PSMD12, TM4SF4, NEGR1, OR14I1, RANBP6, TTC23L, ZNF488, EPHX4, TTLL2, HCN3, DNAJC19, NEDD4, RBM15, EMSY, RNASEK,
OR4F5, TNFRSF19, PRPSAP2, NUP43, WASHC4, RALGAPB, SPAG5, TRIM2, STAU2, BLOC1S2, ARMH3, C3orf22, NAALAD2, DAZ3, SYT5, SOX8, URI1, TSPAN33, ZC3H15, TSNARE1, SAMD8, DDX50, GP5, ALG8, SLC25A53,
CFAP44, MPZL2, GAS1, TTC14, FBXO32, SPZ1, UBL7, KBTBD6, HNRNPA2B1, CST8, RRM2, CDKL4, PBX3, GPATCH2, RAB11FIP5, ZNG1B, RASSF4, KIFAP3, GTF3C5, TMEM237, ADGRL2, MYRF, SPATC1L, MKLN1, NRG1,
OR9Q1, HIVEP2, FGF1, POU2F1, LTN1, CLDN10, NR1H4, GDF5, ANKRD40CL, NFATC2, OSBPL3, NUDCD2, NUCKS1, RAB29, MAPK9, STN1, POLD1, RASA3, TOPBP1, CDR2, ERCC1, KIR3DL3, LRIG1, GINS3, 401052,
ALG1L1P, PSMA8, PPWD1, TEX9, ITGA5, SEC62, CHD9, CES5A, KCNJ3, EPHB1, RUNX1, OR13H1, MDM4, LINC01002, FAM199X, RPL13, ANKRD22, CD180, GKAP1, MTCL3, EAF2, CKAP2, ADAMDEC1, STPG4, SMCO3,
RAPGEFL1, MTX1, RANGAP1, ZNF654, DAAM2, ANKRD17, ZNF337, OR52E5, HERC2, CDKL5, ETV2, THAP3, SASH1, LRRC4, AKT2, GPR17, RAPGEF4, RCL1, LMNB1, MRM2, DR1, TMED4, HLTF, SMOC1, PLEKHA5,
CCNL1, ZNF599, DUSP6, UBAP2, CYBRD1, ADAMTSL5, SLC25A41, HNRNPA0, RMP64, MIR646HG, BASP1, CCDC140, GEN1, ZNF146, CTNNBL1, OR10G7, RNF44, OR14J1, MAP3K7, OR12D2, TCEAL9, SEC16B, RANBP3L, IFT56, KCNV2,
ZNF335, ETAA1, SSBP2, SFTPA1, CD80, MATR3, CFAP263, RUNDC1, CDC7, LINC03124, CNGB3, RO60, DCTN1, HTN3, GUSBP14, HEPACAM2, ZBTB9, NKX3-1, OR2A1, DNAJC14, MCM4, PAK1, CPLX2, SS18L2, HILPDA,
VPS29, ZNF285, CRIP1, HEATR5B, PSD3, ARHGEF16, ANKRD30BL, ATP5MK, LSM5, SOCS6, CETN1, KDM2A, TRAK1, GPATCH11, CNOT9, PDXDC1, POLA2, HMGN5, SRBD1, NR2F2, PSAT1, RAPGEF6, MYBPC1, BRIP1, KCNAB2,
HOXD13, RSPH14, ELAVL4, RBMS1, GRB7, NEK3, DNAH12, ADGRG4, ZNF473, IRF2BP2, PFN2, FRMPD2, HPS5, LSM3, TRIM37, OSBPL11, TMPRSS15, CPA6, ATP11AUN, LINC01567, IMPG2, ZNF280D, CLN5, DEFA3, CD96,
TMEM100, ZDHHC15, CPEB3, KIF7, BBS2, ZNF574, UGT2B7, NPY4R, CYP3A4, FOSL2, HMOX1, CNTN5, TRAFD1, TRIM41, C10orf88, CATSPERG, SAA4, KCNAB1, FABP4, C1QL1, KIAA0408, FXYD6, OR4C15, RAD21, SCML1,
DCDC2, EXOC8, EPCIP, LINC00482, PRR23C, DCAF16, R3HDM4, PIH1D1, CDC27, CDH2, C19orf47, THAP7, SREK1, MTX2, FBXO30, CD28, LPAL2, ZNF382, KCNMB4, HCFC2, S100A1, NME7, FGF7, CDKL1, SEM1,
RPA1, KLHL22, PCYOX1L, OR2A7, CCL19, RAD51AP1, CZIB, ZBED3, LAMA5, SRRM1, GRAMD2B, CHRM5, NAB2, SLC25A24, COBLL1, PIK3AP1, TMEM33, SAMD7, RNF111, TBC1D3F, MYL5, FOXL1, ELP6, 401044, GNL2,
UTP3, TMSB15B, PRKG1, HMGA2, ARLN, NIM1K, LRRC42, E2F6, ZNF45, MCCC1, NOL11, TASOR, OR2M5, JPH4, LKAAEAR1, SLC26A2, SSX6P, ZNF536, CRNKL1, ABRAXAS1, SLC25A14, FIGNL1, FOXF1, ERP44, SLC30A9,
EXOSC7, RPL6, BLZF1, INIP, NBPF15, TCF25, HMGB1, AGTPBP1, CDH12, OR2D3, ZDHHC7, HAUS1, CRYBB3, FBXW10B, MORC2, MBNL2, ADAT2, LRRC34, DNAJB5, CHD3, DDR2, SLC17A3, DMAC1, SNX15, MRPL13,
DUSP19, DACH1, OPRL1, USP37, PREX2, NLRP4, RPA2, UQCRFS1, NUMA1, FAM74A4, SNX17, FBXL5, PPP3R1, MCM2, AGPAT3, STK35, GPR22, FEN1, ATP5F1A, LPAR4, MPP4, EIF2AK3, KLHL31, DNASE1L1, LY86,
ZMYM2, YY2, UGGT2, S1PR4, PIK3R4, SAMD4B, TMEM106B, COL8A1, THAP5, RCBTB2, RPL26, DIP2B, MIR137HG, ARRDC3, ARMC6, MTM1, RAB39A, ADAM32, RNFT1, SUCLG1, OR10A5, GOLGA7B, GLIPR1L1, CPNE4, CALM2,
IGFL4, EME1, LIG4, AGTR2, TAL1, GJA8, FBXL12, MAMDC2, TIAL1, TRIM43, PRPF31, NUP35, SUZ12, MRPL50, DACT1, SMAD2, FADS1, BUB3, GFPT2, FRG1, PRADC1, ZNF691, TERF1, OR2J3, FAM13A,
EIF4G2, INPP1, C1QTNF6, SKA1, MCL1, TMC4, KPNA2, DYNLT1, KANK1, ERC1, TLR7, MRPL57, SYNGAP1, GPR37, COLEC12, DCTN5, RCSD1, TMOD1, HOXB1, RPL24, SGO1, FLJ40288, LSM6, TBC1D15, RNF26,
TMED5, RPRD2, RTN4RL1, ATP2C1, OR51F2, BTNL3, PCBP1, ACSL1, CRYBG1, BLTP3A, BCL2L11, XIRP2, RPLP0, FHL3, RPL27, TSEN15, TMA16, TMX3, ERICH5, LINC00487, SPDYE3, LINC01465, KIR3DL2, BARD1, ZNF74,
PPIL6, CKAP5, TRIR, ST8SIA3, ZNF785, CHD8, IQCF2, ITGA1, CTDP1-DT, ZFHX2, CNN2, GSTCD, UPP2, KCNC2, TMEM106C, SPECC1, CEP128, KATNA1, STAM2, NUF2, PHOSPHO2, GALNT7, PRPF3, SLC61A1, EFCAB7,
MAPKAPK5, PRR20A, COMMD4, DNAJB11, KCNA1, RIF1, SH3GLB1, MOGS, BOP1, PPRC1, GPR107, GTF3C2, CCDC92, MAMSTR, MAN2C1, WDR49, GNAO1, SNUPN, MORC1, SAA1, IZUMO4, ZNF653, ZNF687, TMEM138, OR2T10,
POLR1H, WDR7, ZNF92, OR4N4, RAD1, IPO5, MLH1, PMS2P2, QSOX1, CEP97, ZNF679, SLC22A23, OR4C6, CD164, RNF7, RNASE4, TAF5, MATN3, STAT6, RPS23, FBXO5, NOLC1, ZSCAN4, ANKRD10, TRIM58,
LINC00242, NCAPG2, BTBD3, CD163, OR2AG1, SUMO4, SNX10, CDK2, ASB14, PRC1, DCHS2, SLC26A1, MUCL3, PSMD2, LRRTM1, TCAF2, BNC2, NPAP1, EEF1A1, RBL1, CERS5, FGD1, MAS1, ZWILCH, MDGA2,
OTOGL, COP1, KIFC1, VDAC1, PRDM7, CD68, DEFB4A, PLA2G10, OR2W5, ICA1, SEZ6, GPR25, KIAA1549L, SLITRK3, ZNF682, ZC3H10, ZNF577, ZNF790, SLC10A1, SPANXA2, MS4A7, MATN1, RPS6KA2, SRP14, NPHS2,
TTC5, WNT3, CDC16, PKD1L2, ARL4C, SH3RF2, PSIP1, OAS3, TRIM49, METTL3, STARD4, MRPL46, CUL5, SYT9, RYR3, CCDC69, BBOF1, METTL4, PACS1, TUFT1, SLC39A12, RHNO1, DAB2, SLC25A27, MAGEC3,
ABHD16B, ZNF331, LRP4, ANGPTL5, ARL2, CKS2, IRF3, LINC01561, COX15, SLC3A2, ARFGEF3, NRIP3, GRB14, ZNF530, UGP2, TRIM17, LINC00115, SIM1, PCLAF, KAT6A, BLOC1S1, B4GALT2, SIGLEC12, ZRANB3, EML4,
COL15A1, OR2F1, ADGRG2, NOPCHAP1, MCM3, MRPS21, OR6Y1, TSPAN15, CCNB1, ANKHD1, ABCG1, TBATA, IQCB1, DCUN1D5, GLUD1, STX11, TRIM34, QTRT1, CCDC157, SLC5A6, BCL2A1, CALM1, OR2J2, ACO2, TIAM2,
RBM19, FBXL19-AS1, TMPRSS13, FDFT1, AGPAT4, ZPR1, RBM33, MAMLD1, NUP107, HNRNPUL1, KRTAP2-4, PLEKHA7, FZD4, USP8, ABCA7, OAS1, GUK1, KCNA7, VRK2, MMS22L, L3MBTL3, DMTF1, KRTAP12-3, EEF1AKMT3, DHX40,
CDCA2, CCM2, AGAP4, BTG1, HFM1, CMC2, ITLN1, DSCR10, CCDC15, NOP58, CCDC146, RSBN1, LRRN2, SPATA31D1, GPA33, RABEP1, BEST4, DDX1, ZNF597, VIRMA, EXO5, DDX41, ZFAND5, OSR2, GAGE7,
FAM174A, LIMK2, TMEM121, C16orf46, CKAP2L, METTL1, ABLIM1, CTIF, AOPEP, CMTR2, VCAN, LRP1, B3GALT1, SOX6, PANX1, PRSS35, LLPH, LRRFIP1, SRSF1, FGF9, NXPH2, HNRNPH3, CHST6, OR52B4, TUBAL3,
AIM2, DCDC1, CETN3, P2RX7, FABP7, ABCB1, DAAM1, RBM4, DDX56, MFSD6, GRM8, FABP2, RHOBTB1, FOLH1, MYL4, PTX3, CDK11A, DNM3, AKIRIN2, KCTD16, SHCBP1, PRPF39, ALG1, PHB2, ATPAF1,
SLF1, TUT1, PCDHB12, SPHK1, MAML3, CAPS2, TMEM219, FRY, C9orf43, BEST1, SOS1, ARHGEF12, NPSR1-AS1, MKI67, CDH8, GPR18, DNAJC1, ZRANB1, DNAH9, PIAS1, DLL1, ING3, CPA2, ZNF561, FOXP1,
MYH7, RASIP1, ASB11, NPIPB15, OR11L1, ARL13B, CRLF3, RIOK2, PMCHL1, TRIM4, HEPACAM, ORMDL2, CFAP65, OR8U3, SLC41A1, SLC8A1, ITSN1, EPPIN, CCDC18, THUMPD3-AS1, SENP3, SRPK2, EML1, CCDC158, NECTIN3,
CFAP206, CHPT1, UCP1, OR2M2, KCNJ6, SCUBE2, FGF2, SLC38A12, ZNF266, ST3GAL3, ADCY1, ELOVL2, TTBK2, ALOX12, ADORA3, PRDX2, CX3CR1, FBXL8, CHCHD2, RAB23, LINC02145, EHD3, FOLR1, IGIP, TTC38,
COLGALT2, TRRAP, MRPS30, PRPSAP1, STX19, WFDC11, ATRAID, QTGAL, CPS1, MRPL21, TLE4, CBFA2T2, TYSND1, PHTF1, N4BP2L2, GSTM4, RIPOR2, CAGE1, SLC30A4, MRPL51, STEAP1, CLCF1, EYS, NDC1, PPEF1,
DDX5, CHRAC1, PROM1, GOT1, SP8, CYYR1, ZNF519, DMXL2, SSR1, CCL2, CACNB3, ADD2, NUDT1, CHEK2, HK3, C1orf122, ZNF175, RBM14, STAT1, NIT1, ANK1, PTPDC1, HOMER2, NUB1, SLC4A8,
TAF15, PALM2AKAP2, TMEM243, ALKBH2, NEK2, CCT7, PLEKHG4B, STAG3L2, ISL2, RPL38, MED13, LRRC75A, HJURP, ZGRF1, SNRNP40, FBXL21P, CFAP410, SP1, FAT3, RBM22, TNPO1, FOXD4, UMODL1, CCNG1, NCOA7,
SRSF2, PCGF3, KIF11, TSGA13, STIP1, TOP1, USP17L2, OTX1, VPS26B, AKAP13, LAMC2, COX18, DLX4, SOX5, BUD13, SLC35F5, EIF3D, CSMD3, KMT2D, ARHGEF5, STAT2, SHQ1, PPFIA1, EFCAB3, CLIC1,
POP7, EIF2B4, ZBTB10, EIF4A3, GUSBP15, AEN, C3orf38, ZNF688, ZNF300, CAPZA2, WDR12, ZNF367, MEX3C, KPNA3, METTL16, SNHG29, ACOXL-AS1, PGCKA1, HDGFL2, GNB2, BRICD5, LAMTOR1, CCDC144NL, PARP1, CSTF1,
ATAD2, MRPL17, RGS6, TMEM192, CHTOP, ALDH16A1, TAF6, SERPINB9, ARMH1, ANKRD28, ZNF16, SERTAD3, TPD52L2, SND1-IT1, ARMC2, ATG2A, TRAPPC10, DEFB127, COG5, AIRIM, KCTD18, C12orf60, NKX2-3, BCO1, CENPS,
P3H4, ZFP91, ACP7, EEF2KMT, CDC23, NUP37, DENND2B, CLCN5, RPL11, GIN1, KCNJ8, NHLRC2, LINC03006, MAD2L1, REG4, MIRLET7BHG, FBXO48, HSD17B6, GGNBP2, SUDS3, DOK2, XTBD1, GPR156, PRG1, PTPN9,
RLN3, PLK1, OVCH2, VPS11, TUBA3C, CTDP1, ROR1, OR1E1, TFDP2, TMEM97, ATAD3C, MSH5, TPM4, EBLN2, PRSS45P, KRT18, PSMC3, CNOT4, ILF3, EFHD2, FSIP1, LINC02897, AQP11, HAUS8, FANCI,
SF3B2, ITPRIP, NSA2, LINC00114, RNF141, NOL8, LRRC39, AMZ2P1, CA8, CIP2A, TTC39B, KCNJ15, ITGB1BP2, 90462, LOC440570, MCOLN3, MS4A14, KIAA0232, ZNF350, LRMDA, ZMIZ1, TPM3, RCC1L, USP5, SLC25A26,
TIGD2, ELOVL3, DIRAS2, RTCA, 389064, LIMD1, EFCAB14, RNASET2, SFXN5, SMC3, PDK4, FAM182A, FCRL2, FAM193B, ZBTB18, TNFAIP6, ARL5B, CCDC181, CLCA3P, REXO5, SLX4IP, C19orf48P, HCG27, LRRCC1, EXO1,
CTBP1-DT, KRT7, UPP1, NR1H2, GNG8, NPHP4, ETS1, RGS13, MIS18A, AFG2A, CCNG2, SLC16A6, RAD18, ZBTB41, CENPN, BLTP3B, PSME3IP1, S100A13, BBS7, STK36, FGF23, ALG10, NF1, PLK4, NOL6,
TAS2R16, KBTBD2, SLC35E3, ZNF217, NT5DC2, PLGRKT, TOB2, OR1E2, CWC15, PRR23B, ALG2, CDCA3, METTL25, TLN1, PRDM16, SCG3, CREBRF, KLHL7, RPL37, FAM76B, TMEM207, KPNB1, MAU2, AMDHD1, PKDCC,
TBX3, ACSF3, OR56B4, TYMSOS, COQ3, CEP44, ESPL1, SCAPER, WDR18, DPF3, GNG12, NBR2, WEE2-AS1, RNF144A, ABCD3, CRTAC1, NPHP1, MAP2K1, RANBP3, CCDC107, RIPK2, DLX5, PRR34, MCM5, ARHGAP25,
ATP5PB, GALK2, ROS1, PNMA2, OR13C2, RTEL1, ATP6V1E2, EXOSC4, UCKL1, DOCK8-AS1, E2F2, TMEM31, TUBB6, CBX6, LAMA1, ILF2, RAG2, KTN1, KMT5A, SND1, SALL2, KNTC1, UFM1, AKR1B1, DDX10,
IL15, CPT2, SLC20A2, ULK2, GABRA1, F2RL1, OR4F4, 440867, HOXA1, SLC38A11, MRGPRX4, RNF20, USP6, TTI1, FGF10, QTRT2, LRRC15, C2orf69, FXR1, CCNA2, NUP155, ZFP36L1, ISLR2, DCP2, RPS20,
AKAP1, HMGN2P46, ZUP1, LINC00477, SLX1B, ART5, SCD5, ZNF12, ZNF227, NAXD, SULT1E1, KRTAP20-1, SPRTN, GET3, TEAD1, IFT27, PFKFB4, ABCB10, MIR600HG, HHLA1, PIK3R1, TAS2R41, TXNDC9, ENY2, GLT8D2,
AP5S1, NUDT2, ZNF652, RPS8, RPS29, CCDC136, CCNT1, ACTR6, TAAR6, LRP12, SMAD5, XCR1, ACTG1, TEX10, KLF9, MPDU1, PAPPA2, IQGAP2, TRERF1, SAXO2, KCTD14, SMC4, IGSF6, MCHR2, TSSK3,
IQGAP3, LINC00898, NUDT15, PAIP1, PPIL4, ADARB2, KIAA1586, TRABD, DYNC2I2, ING5, DDX55, DEPDC1, CNTN1, TCERG1, PDZD11, GAS2, DPYSL2, SNRNP70, CHLSN, RASAL2, BAG3, ERCC4, GRK2, AK9, GREM2,
VPS51, ABCA12, BCLAF1, LINC00472, SCARF2, GJA1, SOX21, NR4A2, HEBP2, TARS2, RBM4B, FTHL17, EPCIP-AS1, CYB5D1, LATS1, RACGAP1, NCBP1, CEP350, CDADC1, EPM2AIP1, CNOT12, C9, UBR4, DEPDC4, GREM1,
RB1, SPC24, DDB2, GPR87, CYTOR, KANK2, ZNF565, OARD1, TMEM98, ZNF470, GTSE1, SMN2, ZNF551, FAM111A, ZNF689, STT3A, LENG1, TBC1D2B, ZBTB22, RBM42, ZFPL1, IMMP1L, PSMA3, DNAAF2, VSTM4,
OR4F17, NEMP1, MAGI3, OR2C3, LY86-AS1, NXPH4, GALNT14, STC2, USP38, CPEB2, SPG7, VSIG4, RPL21P44, ATG9A, NUBP1, ADH4, SP140, GALNT6, SCIMP, VPS8, FAM86B1, NTAN1, LAMC1, TARS3, ADGRV1,
FASTKD3, COPS2, TACC1, FKBP7, AFG3L1P, HSD17B10, CFAP61, AHSA2P, SLX9, DCTN4, BLOC1S3, ZNF649, BRPF1, MCM7, SLIT2, ZNF180, PTK2, SIKE1, CNOT3, YAP1, LARP4, ANKRD18A, LYZL6, C4orf46, ELF1,
PJA1, SEPTIN2, RMI2, TSPEAR, SLC7A8, LIM2, AKR1C4, FOXM1, ASIC1, CNBD1, ZCCHC13, CCDC150, HIRIP3, RUFY1, POU3F4, EMC1, MDC1, CCDC141, ARMCX5, SPATA13, NEUROG2, SLC25A42, ODF1, SEPTIN7, USP53,
MMP20, TTF2, FPR1, RNF43, MRPS33, FOXI1, FKBP6, DAZ1, H3-4, CNOT8, RCCD1, PAX1, AXDND1, PINX1, KMT5C, TLCD5, TCAF1, INTS4P1, NPBWR2, LAMP1, LRRC49, SLC38A1, LRRC28, RPS12, CENPK,
DVL1, RNF135, OR2G3, RPL4, KANSL2, CHST7, PLCB1, KCNJ4, OSTF1, ERI1, PLRG1, NT5C3A, BST1, SPAG16, NFIL3, NIF3L1, TSPY2, SAFB2, DLGAP5, SIAH2, ADARB1, SLC22A20P, CCDC191, RNASE9, CD101,
B4GALT5, AMHR2, TOE1, SDF2, SMN1, EPC2, MRPL35, HAT1, SNIP1, DACT2, SYT12, LINC00937, DIMT1, PREX1, RPS19, ZNF22, MS4A5, RPL7, EPC1, HMGCS2, ZNF624, NUP133, ZBTB20, MIIP, NCAPH,
PDLIM5, FOXJ2, RAD52, CCDC122, TAAR1, PSMD3, TMEM47, CCNB1IP1, SRP9, RIPPLY2, KRTAP5-11, LIMS2, SECISBP2L, PHTF2, PIM1, CCL8, KRTAP3-1, EIF2AK2, FIZ1, TGFBR1, INTS2, KLHL2, SH3BP4, SETDB1, GOLGB1,
TM6SF1, ING2, IGSF9B, PCDH19, SMC1A, COPS4, EXOSC9, LRIG2, STARD13, CUL3, ROPN1

Chromatin Immunoprecipitation, PMID 14576826 (1):
E2F1

Chromatin Immunoprecipitation, PMID 15735762 (1):
MT1G

Chromatin Immunoprecipitation, PMID 16158053 (1):
DIRAS3

Chromatin Immunoprecipitation, PMID 16984923 (1):
CDCA4

Chromatin Immunoprecipitation, PMID 17106239 (1):
- BRCA1 (BRCA1 DNA repair associated)

Chromatin Immunoprecipitation, PMID 17671431 (6):
BIRC5 CDC6 CDK1 RRM1 UBE2C PCNA

CpG Chromatin Immunoprecipitation, PMID 11799066 (42):
- MFAP1 (microfibril associated protein 1)
- H2AC11 (H2A clustered histone 11)
- CYP27B1 (cytochrome P450 family 27 subfamily B member 1)
- RBBP5 (RB binding protein 5, histone lysine methyltransferase complex subunit)
- MTHFD1 (methylenetetrahydrofolate dehydrogenase, cyclohydrolase and formyltetrahydrofolate synthetase 1)
- TRMT13 (tRNA methyltransferase 13)
- FANCD2 (FA complementation group D2)
- RAD51 (RAD51 recombinase)
- NUSAP1 (nucleolar and spindle associated protein 1)
- NASP (nuclear autoantigenic sperm protein)
- DUOX2 (dual oxidase 2)
- CENPO (centromere protein O)
- H2AC4 (H2A clustered histone 4)
- DLEU1 (deleted in lymphocytic leukemia 1)
- DHPS (deoxyhypusine synthase)
- EPAS1 (endothelial PAS domain protein 1)
- SMARCA5 (SNF2 related chromatin remodeling ATPase 5)
- CDC25C (cell division cycle 25C)
- TMEM126B (transmembrane protein 126B)
- PGRMC1 (progesterone receptor membrane component 1)
- PCSK1N (proprotein convertase subtilisin/kexin type 1 inhibitor)
- DDX11 (DEAD/H-box helicase 11)
- RECQL (RecQ like helicase)
- H3C2 (H3 clustered histone 2)
- CBX5 (chromobox 5)
- SKA2 (spindle and kinetochore associated complex subunit 2)
- UXT (ubiquitously expressed prefoldin like chaperone)
- FOXD3 (forkhead box D3)
- ALG5 (ALG5 dolichyl-phosphate beta-glucosyltransferase)
- H2BC11 (H2B clustered histone 11)
- GTF2H4 (general transcription factor IIH subunit 4)
- TTK (TTK protein kinase)
- TYMS (thymidylate synthetase)
- GAS2L1 (growth arrest specific 2 like 1)
- DROSHA (drosha ribonuclease III)
- YBX3 (Y-box binding protein 3)
- C5orf22 (chromosome 5 open reading frame 22)
- EFHC1 (EF-hand domain containing 1)
- OIP5 (Opa interacting protein 5)
- RPA3 (replication protein A3)
- WDR76 (WD repeat domain 76)
- PRR11 (proline rich 11)

Electrophoretic Mobility Shift Assay, PMID 15033491 (1):
BORA

Electrophoretic Mobility Shift Assay, PMID 16512785 (1):
MAP3K5
